# Tokishakuyakusankabushi
KEGG drug D07022
Also called: Tokishakuyakukabushi

Properties:
* Component: Japanese angelica root, Cnidium rhizome, Peony root, Poria sclerotium, Atractylodes rhizome, Alisma rhizome, Processed aconite root

Efficacy:
* Analeptic, Analgesic, Anti-inflammatory, Blood replenishment, Emmenagogue

Classification:
* Therapeutic category of drugs in Japan > 5  Crude drugs and Chinese medicine formulations > 52  Traditional Chinese medicines > 520  Traditional Chinese medicines > 5200  Traditional Chinese medicines
* Risk category of Japanese OTC drugs > Second-class OTC drugs > TCM formulas > Tokishakuyakusankabushi
* Traditional Chinese Medicine in Japan > Formulas > Formulas for warming the interior > Formulas for warming the interior
* Traditional Chinese Medicine in Japan > Formulas > Formulas for blood > Formulas for replenishing blood
* Traditional Chinese Medicine in Japan > Formulas > Formulas for dampness > Diuretic formulas

Comment:
* Therapeutic category: 5200
* Product: D07022<JP>

Cross-references:
* PubChem: 51091364
